Reaction: NAD+ + 1-Hydroxymethylnaphthalene <-> NADH + H+ + 1-Naphthaldehyde (SABIO-RK)